# PhsR regulon

Organism: Shewanella sp W3-18-1
Source: RegPrecise 3
Regulator type: Transcription factor
Regulation mode: activator
Size: 2 genes in 1 operons
Method: comparative genomics reconstruction; positions are relative to the first gene's start codon

Regulated operons:
Operon phsB-phsC
  Site: CCCTATGTGGTTTACCACAATATC at -2483 (score 6.6)
  phsB (Sputw3181_3558): Thiosulfate reductase electron transport protein phsB
  phsC (Sputw3181_3557): Thiosulfate reductase cytochrome B subunit

Biological process: Thiosulfate reduction
Effector: Thiosulfate
Regulator family: LuxR
Regulator locus tag: Sputw3181_3638
Regulog: PhsR - Shewanellaceae
